Relations of Homo sapiens IFIT3 in Comparative Toxicogenomics Database, through Pathway Commons
This database curates links between chemicals and genes. Its gene-to-gene pairs are inferred by rule, often only because both genes are linked to the same chemical, so the cited papers may not show a direct effect.

IFIT3 has its expression controlled by IFNA2; NOG [PMID 27188386]; TGFB1 [PMID 21768398, 30165855].
IFIT3 has its state changed by AQP7 [PMID 11972053, 32406909]; AQP9 [PMID 11972053, 19341753, 32406909]; AS3MT [PMID 28537708, 32406909]; CTSL [PMID 23968587, 32406909]; GSTO1 [PMID 16930657, 32406909]; PNP [PMID 12928150, 19248796, 32406909]; SLCO1B1 [PMID 16479312, 32406909].
IFIT3 is affected by (-)-demecolcine [PMID 23649840]; (-)-epigallocatechin 3-gallate [PMID 22079256]; 17beta-estradiol [PMID 15289156, 19619570, 21185374, 30165855, 35192832]; 2,2',4,4'-Tetrabromodiphenyl ether [PMID 23146750]; 2,2',5,5'-tetrachlorobiphenyl [PMID 36804509]; 2,3,7,8-tetrachlorodibenzodioxine [PMID 15034205, 19619570, 34747641]; 2-bromohexadecanoic acid [PMID 30076181]; 4,4'-sulfonyldiphenol [PMID 31601247, 33476716]; 6alpha-methylprednisolone [PMID 19192274]; Arsenic Trioxide [PMID 15894607]; Copper [PMID 20971185, 24690739]; Dasatinib [PMID 23825585]; Delta(9)-tetrahydrocannabinol [PMID 29691375]; FR900359 [PMID 37730182]; N(alpha)-methyl-L-tryptophan [PMID 31054353]; S-(1,2-dichlorovinyl)-L-cysteine [PMID 35811015]; aflatoxin B1 [PMID 27153756]; all-trans-retinoic acid [PMID 12130515, 15059897, 15498508, 15894607, 16140954, 30076181 and 1 more]; arsenite(3-) [PMID 32406909]; avobenzone [PMID 31016361]; azathioprine [PMID 19192274]; belinostat [PMID 27188386]; benzene [PMID 20359517, 33064461]; benzo[a]pyrene [PMID 15034205, 19152381, 20713471, 23735875, 30453624]; benzo[a]pyrene diol epoxide I [PMID 20018196].
IFIT3 is affected by beta-naphthoflavone [PMID 32858204]; bis(2-chloroethyl) sulfide [PMID 25102026]; bisphenol A [PMID 31601247]; butanal [PMID 26079696]; calcitriol [PMID 16002434]; cisplatin [PMID 27392435]; cyclosporin A [PMID 22147139, 25562108]; diallyl trisulfide [PMID 34995734]; dichloromethane [PMID 20359517]; diclofenac [PMID 19192274]; dimethylarsinous acid [PMID 20886546]; disulfiram [PMID 24690739]; dorsomorphin [PMID 27188386]; doxorubicin [PMID 29803840]; ethyl methanesulfonate [PMID 23649840]; ethylbenzene [PMID 20359517]; formaldehyde [PMID 23649840, 28937961]; gadodiamide [PMID 20959327]; hydroquinone [PMID 31256213]; hydroquinone O-beta-D-glucopyranoside [PMID 17103032]; hydroxychloroquine [PMID 25321315]; lipopolysaccharide [PMID 15860229, 22687549, 24056979, 26582142, 28070326, 35811015]; methotrexate [PMID 19192274]; methylmercury chloride [PMID 28001369]; nickel atom [PMID 24768652, 25583101].
IFIT3 is affected by o-xylene [PMID 20359517]; paracetamol [PMID 21420995, 26690555, 33387578]; perfluorooctanoic acid [PMID 37738295]; phenylmercury acetate [PMID 26272509, 27188386]; polychlorobiphenyl [PMID 21334430]; potassium chromate [PMID 22079256]; prednisolone [PMID 19192274]; progesterone [PMID 19690047, 21768398]; silicon dioxide [PMID 25351596, 26345256]; sodium aurothiomalate [PMID 19192274]; sulforaphane [PMID 31838189]; tamibarotene [PMID 15498508]; tamoxifen [PMID 19155303]; temozolomide [PMID 31758290]; testosterone enanthate [PMID 17440010]; thiophenes [PMID 16140954]; tofacitinib [PMID 25487280]; toluene [PMID 20359517]; trichloroethene [PMID 20359517, 33387578]; trichostatin A [PMID 24935251, 26272509, 27188386]; triclosan [PMID 30510588]; valproic acid [PMID 19949822, 25979313, 28001369, 29154799].
IFIT3 is in a complex with G3BP1.